Organisms with evidence: Datura inoxia, Hordeum vulgare, Lotus japonicus, Arabidopsis thaliana
Source: PlantCyc 17.0

Reactions in order:
1. coenzyme A + propanoate + ATP => propanoyl-CoA + pyrophosphate + AMP (EC 6.2.1.17)
   no enzyme is linked to this step in the database
2. propanoyl-CoA + an oxidized electron-transfer flavoprotein + H+ => acryloyl-CoA + a reduced electron-transfer flavoprotein (EC 1.3.8.1)
   no enzyme is linked to this step in the database
3. acryloyl-CoA + H2O <=> 3-hydroxypropanoyl-CoA (EC 4.2.1.116)
   no enzyme is linked to this step in the database
4. 3-hydroxypropanoyl-CoA + H2O => H+ + 3-hydroxypropanoate + coenzyme A (EC 3.1.2.4)
   no enzyme is linked to this step in the database
5. 3-hydroxypropanoate + NAD+ <=> 3-oxopropanoate + NADH + H+ (EC 1.1.1.59)
   no enzyme is linked to this step in the database
6. 3-oxopropanoate + L-alanine <=> β-alanine + pyruvate (EC 2.6.1.18)
   enzyme: β-alanine aminotransferase [Phaseolus vulgaris], gene not recorded. Note: The enzyme identified in a subcellular particulate fraction from Phaseolus vulgaris cotyledons was shown to allow the conversion of β-alanine to malonate semialdehyde using either pyruvate or oxaloacetate (but not α-ketoglutarate) as an amino acceptor. The reversibility of the reaction was not studied and at the time of this review the enzyme is not known to be purified or characterized.
7. a 5,10-methylenetetrahydrofolate + 3-methyl-2-oxobutanoate + H2O <=> 2-dehydropantoate + a tetrahydrofolate (EC 2.1.2.11)
   enzyme: ketopantoate hydroxymethyltransferase [Arabidopsis thaliana], encoded by PANB2 (AT3G61530); evidence: PMID 14675432. Note: The Arabidopsis thaliana PANB2 gene was shown to complement the E. coli panB mutant Hfr3000 YA139 (deficient in ketopantoate hydroxymethyltransferase) as effectively as the wildtype E. coli panB gene.
   enzyme: ketopantoate hydroxymethyltransferase [Arabidopsis thaliana], encoded by PANB1 (AT2G46110); evidence: PMID 14675432. Note: The Arabidopsis thaliana PANB1 gene was shown to complement the E. coli panB mutant Hfr3000 YA139 (deficient in ketopantoate hydroxymethyltransferase) as effectively as the wildtype E. coli panB gene.
8. 2-dehydropantoate + NADPH + H+ => (R)-pantoate + NADP+ (EC 1.1.1.169)
   no enzyme is linked to this step in the database
9. β-alanine + (R)-pantoate + ATP => H+ + (R)-pantothenate + pyrophosphate + AMP (EC 6.3.2.1)
   enzyme: pantoate:β-alanine ligase [Lotus japonicus], gene not recorded; activated by palmitate; inhibited by (R)-pantoate (uncompetitive); evidence: PMID 10417331. Note: The gene Lotus japonicus PANC encoding the homodimeric pantothenate synthetase (PS) was isolated and expressed in panC- Escherichia coli strain (AT1371). Optimal activity of the recombinant protein was found at pH 7.5. A sharp decrease in activity is observed towards more acidic pH (nil at pH 7.0), whereas only a slight decrease is observed towards higher pH (75% activity left at pH 9.0). This pH optimum is surprising as the protein is postulated to be in the cytosol of plant cells, which has a pH of about neutral. The steady-state kinetics of the recombinant enzyme shows normal saturation kinetics for β-alanine, whereas pantoate inhibits the enzyme at concentrations above about 0.5 mM. The Km*app of pantoate at saturating β-alanine concentration was 44 μM. The Km*app of β-alanine is dependent on pantoate concentration and is 441 μM at 20 mM pantoate and 986 μM at 0.5 mM pantoate. However, the ratio of Vmax/Km*app for β-alanine remains essentially unchanged. Pantothenate and oxopantoate have no inhibitory effect.
   enzyme: pantoate:β-alanine ligase [Arabidopsis thaliana], encoded by PANC (AT5G48840); evidence: PMID 14675432. Note: The Arabidopsis thaliana PANC gene was shown to complement the E. coli panC mutant AT1371 (deficient in pantoate:β-alanine ligase) albeit slightly less effectively than the wildtype E. coli gene.
10. (R)-pantothenate + ATP => H+ + (R)-4'-phosphopantothenate + ADP (EC 2.7.1.33)
   enzyme: pantothenate kinase [Arabidopsis thaliana], encoded by AT4G32180
   enzyme: pantothenate kinase 1 [Arabidopsis thaliana], encoded by AtCoaA (AT1G60440)
11. (R)-4'-phosphopantothenate + L-cysteine + ATP => H+ + (R)-4'-phosphopantothenoyl-L-cysteine + pyrophosphate + AMP (EC 6.3.2.51)
   enzyme: phosphopantothenoylcysteine synthetase [Arabidopsis thaliana], encoded by ATCoaB (AT1G12350); evidence: PMID 12860978. Note: The cDNA encoding the phosphopantothenoylcysteine synthetase (PPC synthetase) was isolated from Arabidopsis thaliana and recombinantly expressed in E. coli. The molecular function was shown to add cysteine forming (R)-4'-phospho-N-pantothenoylcysteine (PPC). This reaction is thought to be a key reaction because it forms the peptide bond between 4-phosphopantothenate and cysteine introducing (after decarboxylation) the reactive cysteamine residue of coenzyme A. Like the mammalian enzyme, and unlike the bacterial enzyme, the plant enzyme uses ATP to drive the reaction.
12. H+ + (R)-4'-phosphopantothenoyl-L-cysteine => 4'-phosphopantetheine + CO2 (EC 4.1.1.36)
   enzyme: phosphopantothenoylcysteine decarboxylase [Arabidopsis thaliana], encoded by AtCoaC (AT3G18030); evidence: PMID 12860978, 12614618. Note: The cDNA encoding the phosphopantothenoylcysteine decarboxylase (PPCDC) was isolated from Arabidopsis thaliana and recombinantly expressed in E. coli. The molecular function was shown to liberate carbon dioxide forming 4'-phosphopantetheine. The enzyme has been crystallized and its reaction mechanism investigated.
   enzyme: phosphopantothenoylcysteine decarboxylase [Arabidopsis thaliana], encoded by AT1G48605
13. H+ + 4'-phosphopantetheine + ATP => 3'-dephospho-CoA + pyrophosphate (EC 2.7.7.3)
   enzyme: 4'-phosphopantetheine adenylyltransferase [Arabidopsis thaliana], encoded by AtCoaD (AT2G18250)
14. 3'-dephospho-CoA + ATP => coenzyme A + ADP + H+ (EC 2.7.1.24)
   enzyme: dephospho-CoA kinase [Chlamydomonas reinhardtii], encoded by Cre13.g586250
   enzyme: dephospho-CoA kinase [Arabidopsis thaliana], encoded by AtCoaE (AT2G27490)

Genes (11): PANB2, PANB1, PANC, AT4G32180, AtCoaA, ATCoaB, AtCoaC, AT1G48605, AtCoaD, Cre13.g586250, AtCoaE

The pathway described above is: superpathway of coenzyme A biosynthesis II (plants)

Identifier: PWY-4221
Pathway class: Coenzyme A Biosynthesis
Sub-pathways: β-alanine biosynthesis II; phosphopantothenate biosynthesis I; coenzyme A biosynthesis II (eukaryotic)
Expected taxonomic range: Viridiplantae
References: PMID 12860978, 12614618, 16415216

Summary:
General Background Coenzyme A (CoA) is a cofactor of ubiquitous occurrence in plants, bacteria, and animals needed in a large number of enzymatic reactions central to intermediary metabolism, including the oxidation of fatty acids, carbohydrates, and amino acids. Coenzyme A is the common acyl carrier in prokaryotic and eukaryotic cells required for a multitude of reactions for both biosynthetic and degradative pathways amongst others forming derivatives that are key intermediates in energy metabolism [PMID 16415216]. Pantothenate (vitamin B5) is the universal precursor for the synthesis of the 4'-phosphopantetheine moiety of CoA and of acyl carrier proteins. Only plants and microorganisms can synthesize pantothenate de novo. In contrast to the bacterial biosynthesis of pantothenate (phosphopantothenate biosynthesis I), plant pathways for pantothenate formation are incomplete. Coenzyme A (CoA), derived from pantothenate is a cofactor of ubiquitous occurrence in plants, bacteria and animals needed in a large number of enzymatic reactions central to intermediary metabolism, including the oxidation of fatty acids, carbohydrates, and amino acids. About This Pathway Feeding studies in Pisum sativum leaf discs support the existence of a similar biosynthesis pathway of pantothenate via pantoate: when fed with [14C]valine, the radiolabel was incorporated into α-oxoisovalerate, oxopantoate and pantoate. The last enzyme of the pathway: pantothenate synthetase catalyzes the formation of pantothenate from pantoate and β-alanine. The origin of plant β-alanine is uncertain but appears to be different from that of bacteria which synthesize it from L-aspartate. Instead plants seem to produce β-alanine from a variety of other sources, like polyamines, uracil and propionate (see β-alanine biosynthesis II). The biosynthesis of CoA is carried out from pantothenate in five enzymatic steps. All of the enzymes involved have been recently identified in Arabidopsis thaliana and the metabolic sequence confirmed in vitro by combining the recombinant enzymes [PMID 12860978]. Pantothenate kinase, the enzyme catalyzing the first step, phosphorylates 4'-phosphopantothenate to 4'-phosphopantothenate followed by the addition of cysteine resulting in the formation of (R)-4'-phospho-N-pantothenoylcysteine (PPC). PPC is decarboxylated in the next reaction to 4'-phosphopantetheine and then in two successive reactions converted to CoA by the enzymatic action of 4'-phosphopantetheine adenylyltransferase and dephospho-CoA kinase [PMID 12860978] [PMID 12614618]. The reactions in the biosynthetic route towards CoA parallel the reaction sequence obtained in bacteria but differ regarding the functionality of the involved enzymes. In plants every step is catalyzed by single monofunctional enzymes, whereas in bacteria and mammals bifunctional enzymes are employed [PMID 16415216].
